# Rasburicase (USAN/INN)
KEGG drug D05704
Also called: Rasburicase (genetical recombination) (JAN); Elitek (TN)

Properties
- Type: Peptide
- Source: Aspergillus flavus
- Sequence: C2H3O-SAVKAARYGK DNVRVYKVHK DEKTGVQTVY EMTVCVLLEG EIETSYTKAD NSVIVATDSI KNTIYITAKQ NPVTPPELFG SILGTHFIEK YNHIHAAHVN IVCHRWTRMD IDGKPHPHSF IRDSEEKRNV QVDVVEGKGI DIKSSLSGLT VLKSTNSQFW GFLRDEYTTL KETWDRILST DVDATWQWKN FSGLQEVRSH VPKFDATWAT AREVTLKTFA EDNSASVQAT MYKMAEQILA RQQLIETVEY SLPNKHYFEI DLSWHKGLQN TGKNAEVFAP QSDPNGLIKC TVGRSSLKSK L

Efficacy
- Uricolytic

Classification
- Anatomical Therapeutic Chemical (ATC) classification > V VARIOUS > V03 ALL OTHER THERAPEUTIC PRODUCTS > V03A ALL OTHER THERAPEUTIC PRODUCTS > V03AF Detoxifying agents for antineoplastic treatment > V03AF07 Rasburicase
- USP drug classification > Antineoplastics > Antineoplastic Adjuncts/Mitigators > Rasburicase
- Therapeutic category of drugs in Japan > 3  Agents affecting metabolism > 39  Other agents affecting metabolism > 395  Enzyme preparations > 3959  Others
- New drug approvals in Europe [br08329.html] > European public assessment reports (EPAR) authorised medicine
- New drug approvals in Japan [br08318.html] > Drugs with new active ingredients
- Pharmacogenomic biomarkers [br08341.html] > Polymorphisms and mutations affecting drug response

Comment
- urate oxidase [EC:1.7.3.3]
- Rasburicase is contraindicated in patients with glucose 6-phosphate dehydrogenase (G6PD) deficiency because this can precipitate hemolytic anemia.
- Treatment of malignancy-associated or chemotherapy-induced hyperuricemia
- Therapeutic category: 3959
- ATC code: V03AF07
- Product: D05704<JP/US>

Cross-references
- CAS: 134774-45-1
- PubChem: 47207365
